Pathway figure: Ingenuity pathway analysis (IPA) top network that incorporates 9 genes identified as differentially methylated between methotrexate-naïve cases and controls by HM27 analysis
Paper: Genome-scale case-control analysis of CD4+ T-cell DNA methylation in juvenile idiopathic arthritis reveals potential targets involved in disease. Justine A Ellis, et al. Clin Epigenetics. 2012;4(1):20-20. PMC3536591, Figure 2
Automatic matches of the figure's words to Homo sapiens gene names (unchecked): TARBP2, PRKRA, IGF2BP1, S100A7, EIF2A, RCAN2, MYBL1, EIF2AK2, TIAL1, MYC, LIN54, BDKRB1, MT-CO1, NPY, CCNE2, LAMA1, MPL, HCRTR1
